RBP4: pathway-derived functional interactions
Reactome functional interaction network. Organism: Homo sapiens.

RBP4 is acted on by [expression control] MYC, USF1, YY1.
RBP4 is functionally linked, without direction, to [same complex, shared input] STRA6, TTR.